Organism: Dictyostelium discoideum
Source: Gene Ontology annotations (dictyBase)

Activated targets (2):
- erkA (P42525), ERK subfamily protein kinase: target of kinase activator activity, sequence similarity
- erkB (Q54QB1), ERK subfamily protein kinase: target of kinase activator activity, sequence similarity

Protein: DDB_G0274833
Regulator gene: hypothetical protein
